UGT1A7 (Homo sapiens): relations recorded in KEGG
The pairs below are inferred automatically from reactions and complexes. Any citations are for those, not for the pair itself.

UGT1A7 catalyses a step that follows the step catalysed by ENTPD3; EXTL3; GBGT1; GCNT3; GCNT4; PLOD3; PNPT1.
UGT1A7 catalyses a step that precedes the step catalysed by AK3; ENTPD3; ENTPD5; EXTL3; GBGT1; GCNT3; GCNT4; PLOD3; PNPT1.